Organism: Bos taurus
Type: enzyme
General function: Involved in nucleic acid binding

## Associated metabolites
trans-Aconitic acid; Zinc

Protein: FIZ1 protein (gene FIZ1, UniProt A6QNZ1, BMDBP01663)